YIPF4 (Yip1 domain family, member 4)
Signalling relations curated in SPIKE. Organism: Homo sapiens.

- Interacts with: YIPF3 (Y2H) [PMID 16189514, 17145710]